PDGFRB
Type: protein
Organism: Homo sapiens
Identifier: P09619
Protein name: Platelet-derived growth factor receptor beta

Curated causal relations that act on it:
PDGFB (Platelet-derived growth factor subunit B) up-regulates PDGFRB by binding.
  Evidence (PMID 11331882; Homo sapiens): Pdgf-b activates both pdgfr-alpha and pdgfr-beta

ABL1 (Tyrosine-protein kinase ABL1) up-regulates the activity of PDGFRB by phosphorylation at Tyr686 (IITEYCRyGDLVDYL), Tyr970 (GEGYKKKyQQVDEEF), Tyr934 (AHASDEIyEIMQKCW).
  Evidence (PMID 19275932; in vitro): C-Abl phosphorylates three tyrosine residues on PDGFR-beta (Y686, Y934, Y970), while Arg only phosphorylatesY686. Y686 and Y934 reside in PDGFR-beta catalytic domains, while Y970 is in the C-terminal tail. Using site-directed mutagenesis, we show that Abl-dependent phosphorylation of PDGFR-beta activates PDGFR-beta activity, in vitro, but serves to downregulate PDGFR-mediated chemotaxis.

ABL2 (Tyrosine-protein kinase ABL2) up-regulates the activity of PDGFRB by phosphorylation at Tyr686 (IITEYCRyGDLVDYL).
  Evidence (PMID 19275932; in vitro): C-Abl phosphorylates three tyrosine residues on PDGFR-beta (Y686, Y934, Y970), while Arg only phosphorylatesY686. Y686 and Y934 reside in PDGFR-beta catalytic domains, while Y970 is in the C-terminal tail. Using site-directed mutagenesis, we show that Abl-dependent phosphorylation of PDGFR-beta activates PDGFR-beta activity, in vitro, but serves to downregulate PDGFR-mediated chemotaxis.

PDGFRB (Platelet-derived growth factor receptor beta) up-regulates the activity of PDGFRB by phosphorylation at Tyr775 (SSNYMAPyDNYVPSA), Tyr581 (SDGHEYIyVDPMQLP), Tyr763 (DMKGDVKyADIESSN), Tyr579 (VSSDGHEyIYVDPMQ), Tyr716 (RPPSAELySNALPVG), Tyr740 (TGESDGGyMDMSKDE).
  Evidence (PMID 8940081; in vitro): The SH2 domain of Grb7 can directly bind to the autophosphorylated PDGF beta-receptor in vitro. Grb7 association to the PDGF beta-receptor was dramatically reduced by replacement of tyrosine residues 716 or 775 with phenylalanine residues.
  Evidence (PMID 9642269; Homo sapiens, Hep-G2 cell): We used two platelet-derived growth factor beta-receptor (beta-PDGFR) mutants to identify events that are required for full engagement (autophosphorylation and activation of the kinase activity) of the beta-PDGFR kinase. The F79/81 receptor (Tyr to Phe substitution at 579 and 581 in the juxtamembrane domain of the receptor) was capable of only very modest ligand-dependent autophosphorylation and also failed to associate with numerous SH2 domain-containing proteins.
  Evidence (PMID 10391677; Sus scrofa): Activation of the beta-receptor for platelet-derived growth factor (PDGF) by its ligand leads to autophosphorylation on a number of tyrosine residues. Here we show that Tyr763 in the kinase insert region is a novel autophosphorylation site, which after phosphorylation binds the protein tyrosine phosphatase SHP-2.
  Evidence (PMID 8195171; in vitro): Synthetic peptide analysis revealed that certain autophosphorylation sites in the PDGF beta-receptor (Tyr-579, Tyr-740, Tyr-751, and Tyr-771) were able to mediate the specific binding of the Shc SH2 domain as well as intact Shc proteins.

PDGFRB (Platelet-derived growth factor receptor beta) up-regulates PDGFRB by phosphorylation at Tyr1009 (LDTSSVLyTAVQPNE), Tyr1021 (PNEGDNDyIIPLPDP), Tyr771 (ADIESSNyMAPYDNY).
  Evidence (PMID 1396585; Homo sapiens): These data show that tyrosine phosphorylation of plc-gamma is dependent on autophosphorylation of the pdgf beta-receptor at tyr1009 and tyr1021.
  Evidence (PMID 1314164; Homo sapiens): Mutagenesis studies show that tyr740 and 751 are involved in the pdgf-stimulated binding of phosphatidylinositol (pi) 3 kinase, and tyr771 is required for efficient binding of gap, the gtpase activator of ras.

2-Hydroxy-3-[N-[4-[methyl-[2-(4-methylpiperazin-1-yl)acetyl]amino]phenyl]-C-phenylcarbonimidoyl]-1H-indole-6-carboxylic acid (chemical) down-regulates the activity of PDGFRB by chemical inhibition.
  Evidence (PMID 22037378; in vitro): Our data set represents the most detailed comprehensive assessment of the reactivity of known and clinical kinase inhibitors across the kinome published to date.   The data also show that for at least 15 of the 27 kinases that are the primary, intended targets for the compounds tested and that are represented in the assay panel, selective inhibitors, as assessed by both absolute selectivity across the kinome and selectivity relative to the primary target, are among the 72 tested here.

5-[(Z)-(5-Fluoro-2-oxo-1H-indol-3-ylidene)methyl]-N-[(2S)-2-hydroxy-3-morpholin-4-ylpropyl]-2,4-dimethyl-3H-pyrrole-3-carboxamide (chemical) down-regulates the activity of PDGFRB by chemical inhibition.
  Evidence (PMID 22037378; in vitro): Our data set represents the most detailed comprehensive assessment of the reactivity of known and clinical kinase inhibitors across the kinome published to date.   The data also show that for at least 15 of the 27 kinases that are the primary, intended targets for the compounds tested and that are represented in the assay panel, selective inhibitors, as assessed by both absolute selectivity across the kinome and selectivity relative to the primary target, are among the 72 tested here.

Crenolanib (chemical) down-regulates PDGFRB by chemical inhibition.
  Evidence (Other; Homo sapiens; Selleck)

MK-2461 (chemical) down-regulates PDGFRB by chemical inhibition.
  Evidence (Other; Homo sapiens; Selleck)

Telatinib (chemical) down-regulates PDGFRB by chemical inhibition.
  Evidence (Other; Homo sapiens; Selleck)

axitinib (chemical) down-regulates PDGFRB by chemical inhibition.
  Evidence (PMID 21297102; Homo sapiens, breast cancer cell): Inhibitors for fgf (azd4547), vegf, or pdgf receptors (axitinib), but not that for tgf receptor (ly364947), significantly decreased the abundance of (pcna) in endothelial cells.

axitinib (chemical) down-regulates the activity of PDGFRB by chemical inhibition.
  Evidence (PMID 22037378; in vitro): Our data set represents the most detailed comprehensive assessment of the reactivity of known and clinical kinase inhibitors across the kinome published to date.   The data also show that for at least 15 of the 27 kinases that are the primary, intended targets for the compounds tested and that are represented in the assay panel, selective inhibitors, as assessed by both absolute selectivity across the kinome and selectivity relative to the primary target, are among the 72 tested here.

canertinib (chemical) down-regulates the activity of PDGFRB by chemical inhibition.
  Evidence (PMID 22037378; in vitro): Our data set represents the most detailed comprehensive assessment of the reactivity of known and clinical kinase inhibitors across the kinome published to date.   The data also show that for at least 15 of the 27 kinases that are the primary, intended targets for the compounds tested and that are represented in the assay panel, selective inhibitors, as assessed by both absolute selectivity across the kinome and selectivity relative to the primary target, are among the 72 tested here.

imatinib (chemical) down-regulates the activity of PDGFRB by chemical inhibition.
  Evidence (PMID 22037378; in vitro): Our data set represents the most detailed comprehensive assessment of the reactivity of known and clinical kinase inhibitors across the kinome published to date.   The data also show that for at least 15 of the 27 kinases that are the primary, intended targets for the compounds tested and that are represented in the assay panel, selective inhibitors, as assessed by both absolute selectivity across the kinome and selectivity relative to the primary target, are among the 72 tested here.

linifanib (chemical) down-regulates PDGFRB by chemical inhibition.
  Evidence (Other; Homo sapiens; Selleck)

masitinib (chemical) down-regulates the activity of PDGFRB by chemical inhibition.
  Evidence (PMID 22037378; in vitro): Our data set represents the most detailed comprehensive assessment of the reactivity of known and clinical kinase inhibitors across the kinome published to date.   The data also show that for at least 15 of the 27 kinases that are the primary, intended targets for the compounds tested and that are represented in the assay panel, selective inhibitors, as assessed by both absolute selectivity across the kinome and selectivity relative to the primary target, are among the 72 tested here.

nilotinib (chemical) down-regulates the activity of PDGFRB by chemical inhibition.
  Evidence (PMID 22037378; in vitro): Our data set represents the most detailed comprehensive assessment of the reactivity of known and clinical kinase inhibitors across the kinome published to date.   The data also show that for at least 15 of the 27 kinases that are the primary, intended targets for the compounds tested and that are represented in the assay panel, selective inhibitors, as assessed by both absolute selectivity across the kinome and selectivity relative to the primary target, are among the 72 tested here.

nintedanib (chemical) down-regulates the activity of PDGFRB by chemical inhibition.
  Evidence (PMID 18559524; in vitro): In this report, we describe the preclinical profile of BIBF 1120, a combined VEGFR, FGFR, and PDGFR inhibitor currently entering phase III clinical studies in non–small cell lung carcinoma and other cancers.

orantinib (chemical) down-regulates PDGFRB by chemical inhibition.
  Evidence (Other; Homo sapiens; Selleck)

pazopanib (chemical) down-regulates the activity of PDGFRB by chemical inhibition.
  Evidence (PMID 18620382; Homo sapiens, HUVEC cell): Pyrimidine 13 showed good potency against all the human VEGFR receptors with an IC50 of 10, 30, and 47 nM for VEGFR-1, -2, and -3, respectively. Significant activity was also seen against the closely related tyrosine receptor kinases PDGFRβ, c-Kit, FGF-R1, and c-fms with IC50's of 84, 74, 140, and 146 nM, respectively.

pazopanib hydrochloride (chemical) down-regulates the activity of PDGFRB by chemical inhibition.
  Evidence (PMID 17620431; in vitro): The present study describes an orally bioavailable, ATP-competitive, multitargeted kinase inhibitor, pazopanib (GW786034), and the drug concentration requirement for maximal in vivo activity. Pazopanib is a low nanomolar inhibitor of VEGFR, PDGFR, and c-Kit tyrosine kinases. Pazopanib inhibition of a number of kinases outside of the VEGFR family was also determined. These included Abl1; Akt3; activin-like kinase 6; cyclin-dependent kinase 1/cyclin A; cyclin-dependent kinase 2/cyclin A; c-fms; c-Kit; epidermal growth factor receptor; ErbB2; ErbB4; EphB4; focal adhesion kinase; FGF receptors (FGFR) 1, 2, and 3; Flt-3; glycogen synthase kinase 3; insulin-like growth factor type I receptor; insulin receptor; interleukin-2–inducible T-cell kinase; c-jun NH2-terminal kinases 1, 2, and 3; lymphocyte-specific protein tyrosine kinase (murine); Met; p38α; PDGFRα and PDGFRβ; protein kinase C-β1 and -β2; polo-like kinases 1 and 3; Ret; Src; Syk; Tie-2; and Wee1. All assays were conducted using purified, recombinantly expressed catalytic domains of the kinases.

regorafenib (chemical) down-regulates the activity of PDGFRB by chemical inhibition.
  Evidence (PMID 26254357; Homo sapiens): A novel multi-kinase inhibitor, regorafenib (Figure 1), inhibits vascular endothelial growth factor receptor (VEGFR) 1, VEGFR2, and VEGFR3, that play key roles in angiogenesis, and fibroblast growth factor receptor (FGFR) 1, platelet-derived growth factor receptor-β (PDGFR-β), tyrosine kinase with immunoglobulin and epidermal growth factor homology domain 2 (TIE2) and the mutant oncogenic kinase KIT, RET, B-RAF

sorafenib tosylate (chemical) down-regulates the activity of PDGFRB by chemical inhibition.
  Evidence (PMID 16757355; in vitro): Further characterization of sorafenib revealed that this molecule was a multikinase inhibitor that targeted the vascular endothelial growth factor receptor family (VEGFR-2 and VEGFR-3) and platelet-derived growth factor receptor family (PDGFR-beta and Kit), which play key roles in tumor progression and angiogenesis. The in vitro and cellular profile of sorafenib is summarized in Table I.

sunitinib (chemical) down-regulates PDGFRB by chemical inhibition.
  Evidence (PMID 21993628; Homo sapiens): The vegfr/pdgfr inhibitor sunitinib (selleck) was used at 35 mg/kg in citrate-buffered water and administered daily by oral gavage for 7 days.
  Evidence (PMID 20185585; Homo sapiens): The vegfr/pdgfr inhibitor sunitinib (selleck) was used at 35 mg/kg in citrate-buffered water and administered daily by oral gavage for 7 days.
  Evidence (PMID 21423276; Homo sapiens): The vegfr/pdgfr inhibitor sunitinib (selleck) was used at 35 mg/kg in citrate-buffered water and administered daily by oral gavage for 7 days.

tandutinib (chemical) down-regulates the activity of PDGFRB by chemical inhibition.
  Evidence (PMID 22037378; in vitro): Our data set represents the most detailed comprehensive assessment of the reactivity of known and clinical kinase inhibitors across the kinome published to date.   The data also show that for at least 15 of the 27 kinases that are the primary, intended targets for the compounds tested and that are represented in the assay panel, selective inhibitors, as assessed by both absolute selectivity across the kinome and selectivity relative to the primary target, are among the 72 tested here.

ACP1 (Low molecular weight phosphotyrosine protein phosphatase) down-regulates the activity of PDGFRB by dephosphorylation at Tyr857 (DIMRDSNyISKGSTF).
  Evidence (PMID 12149261; Homo sapiens): Insight into the role of low molecular weight phosphotyrosine phosphatase (LMW-PTP) on platelet-derived growth factor receptor (PDGF-r) signaling. LMW-PTP controls PDGF-r kinase activity through TYR-857 dephosphorylation On the basis of these results, we propose a key role for LMW-PTP in PDGF-r down-regulation through the dephosphorylation of the activation loop Tyr-857, thus determining a general negative regulation of all downstream signals, with the exception of those elicited by internalized receptors.

PTPN1 (Tyrosine-protein phosphatase non-receptor type 1) down-regulates the activity of PDGFRB by dephosphorylation at Tyr740 (TGESDGGyMDMSKDE), Tyr1021 (PNEGDNDyIIPLPDP), Tyr751 (SKDESVDyVPMLDMK), Tyr771 (ADIESSNyMAPYDNY), Tyr1009 (LDTSSVLyTAVQPNE).
  Evidence (PMID 7545675; in vitro): Upon activation, the βPDGFR is phosphorylated at multiple tyrosine residues and thereby becomes a docking site for SH2-domain-containing signal transduction proteins. While all phosphotyrosine sites on the βPDGFR are equally good targets for rPTP1B, maps of the βPDGFR dephosphorylated by rSyp showed that rSyp had a distinct preference for certain sites (Fig. 4 D-F). The low dose of rSyp primarily dephosphorylated spots 1, 6, 7, 9, and to a lesser extent 8a Spot 1 corresponds to tyrosine 751; spot 3 corresponds to tyrosine 1009; spot 6 corresponds to tyrosine 740; spot 8b corresponds to tyrosine 1021; spot 9 corresponds to tyrosine 771, and spots 2, 7, and 8a are as yet unidentified phosphopeptides

PTPN1 (Tyrosine-protein phosphatase non-receptor type 1) down-regulates PDGFRB by dephosphorylation at Tyr751 (SKDESVDyVPMLDMK), Tyr1009 (LDTSSVLyTAVQPNE), Tyr1021 (PNEGDNDyIIPLPDP), Tyr771 (ADIESSNyMAPYDNY), Tyr716 (RPPSAELySNALPVG).
  Evidence (PMID 18567737; Homo sapiens): Ptp1b blocked pdgf-induced tyr716 and tyr751 phosphorylation of the pdgfr.
  Evidence (PMID 18567737; Homo sapiens): Interestingly, resveratrol increased the activity of protein tyrosine phosphatase ptp1b, which dephosphorylates pdgf-stimulated phosphorylation at tyrosine-751 and tyrosine-716 on pdgfr with concomitant reduction in akt and erk1/2 kinase activity. these results for the first time provide evidence that the stilbene resveratrol targets ptp1b to inhibit pdgfr mitogenic signaling.

PTPN11 (Tyrosine-protein phosphatase non-receptor type 11) down-regulates the activity of PDGFRB by dephosphorylation at Tyr740 (TGESDGGyMDMSKDE), Tyr751 (SKDESVDyVPMLDMK), Tyr771 (ADIESSNyMAPYDNY).
  Evidence (PMID 7545675; in vitro): Upon activation, the βPDGFR is phosphorylated at multiple tyrosine residues and thereby becomes a docking site for SH2-domain-containing signal transduction proteins. While all phosphotyrosine sites on the βPDGFR are equally good targets for rPTP1B, maps of the βPDGFR dephosphorylated by rSyp showed that rSyp had a distinct preference for certain sites (Fig. 4 D-F). The low dose of rSyp primarily dephosphorylated spots 1, 6, 7, 9, and to a lesser extent 8a Spot 1 corresponds to tyrosine 751; spot 3 corresponds to tyrosine 1009; spot 6 corresponds to tyrosine 740; spot 8b corresponds to tyrosine 1021; spot 9 corresponds to tyrosine 771, and spots 2, 7, and 8a are as yet unidentified phosphopeptides

PTPN2 (Tyrosine-protein phosphatase non-receptor type 2) down-regulates the activity of PDGFRB by dephosphorylation at Tyr771 (ADIESSNyMAPYDNY), Tyr1021 (PNEGDNDyIIPLPDP).
  Evidence (PMID 14966296; Mus musculus, MEF cell): The PDGF beta receptor is negatively regulated by protein tyrosine phosphatases (PTPs). In summary, our findings identify TC-PTP as a previously unrecognized negative regulator of PDGF beta receptor signaling and support the general notion that PTPs display site selectivity in their action on tyrosine kinase receptors.The fact that two of the investigated PDGF β receptor sites, Y1021 and Y771, displayed a larger increase in phosphorylation than Y579 and Y751 in TC-PTP ko MEFs indicated that these two sites are preferred substrates for TC-PTP.

PTPRG (Receptor-type tyrosine-protein phosphatase gamma) down-regulates the activity of PDGFRB by dephosphorylation at Tyr716 (RPPSAELySNALPVG).
  Evidence (PMID 25624455; in vitro): PTPRG activation by the P1-WD peptide affected the tyrosine phosphorylation of several signaling molecules. Data analysis identified 31 molecules whose phosphorylation was modified in a statistically significant manner (Table I). inhibition of ABL1, BMX, BTK, DAB1, ITGB1, JAK2, KDR, KIT, LIMK1, MET, PDGFRB, SHC1, and VCL correlates with tyrosine dephosphorylation. In contrast, SRC inhibition correlates with hyperphosphorylation of the inhibitory Tyr530 residue and with dephosphorylation of the activatory Tyr419. Moreover, CDK2 and CTTN inhibition correlates with a hyperphosphorylation of the inhibitory Tyr15 and Tyr470, respectively. In contrast, a subgroup of 13 proteins, including BLNK, DOK2, ERBB2, GRIN2B, INSR, PDGFRA, PRKCD, PXN, STAT1, STAT2, STAT3, STAT5A, and ZAP70, appears to be activated by PTPRG activity.

PTPRJ (Receptor-type tyrosine-protein phosphatase eta) down-regulates the activity of PDGFRB by dephosphorylation at Tyr1021 (PNEGDNDyIIPLPDP).
  Evidence (PMID 12062403; Homo sapiens): Primary sequence determinants responsible for site-selective dephosphorylation of the PDGF beta-receptor by the receptor-like protein tyrosine phosphatase DEP-1 DEP-1 dephosphorylation of original and chimeric phospho-peptides spanning the preferred pY1021

ABL1 (Tyrosine-protein kinase ABL1) down-regulates PDGFRB by phosphorylation at Tyr686 (IITEYCRyGDLVDYL), Tyr970 (GEGYKKKyQQVDEEF).
  Evidence (PMID 19275932; Homo sapiens, breast cancer cell, glioblastoma cell): These data are exciting as they indicate that abl kinases not only are activated by pdgfr and promote pdgfr-mediated proliferation and migration,but also act in an intricate negative feedback loop to turn-off pdgfr-mediated chemotaxis.

ABL1 (Tyrosine-protein kinase ABL1) down-regulates the activity of PDGFRB by phosphorylation at Tyr934 (PAHASDEiYEIMQKC).
  Evidence (PMID 19275932; Homo sapiens): C-Abl phosphorylates three tyrosine residues on PDGFR-β (Y686, Y934, Y970)   These data are exciting as they indicate that abl kinases not only are activated by pdgfr and promote pdgfr-mediated proliferation and migration,but also act in an intricate negative feedback loop to turn-off pdgfr-mediated chemotaxis.

GRK2 (G protein-coupled receptor kinase 2) down-regulates the activity of PDGFRB by phosphorylation at Ser1104 (PRAEAEDsFL).
  Evidence (PMID 15271984; Homo sapiens): In 293 cells, GRK2 overexpression reduced PDGFRbeta/NHERF association by 60%.

PRKG2 (cGMP-dependent protein kinase 2) down-regulates the activity of PDGFRB by phosphorylation at Ser712 (SDKRRPPsAELYSNA), Ser254 (WTYPRKEsGRLVEPV).
  Evidence (PMID 29935031; Homo sapiens, gastric cancer cell): PKG II inhibited PDGFRβ activation in gastric cancer via phosphorylating Ser712 of this RTK.
  Evidence (PMID 35066967; Homo sapiens, AGS cell): Secretory PKG II inhibited PDGF‐BB ‐induced PDGFRβ activation via phosphorylating its Ser254.

CBL (E3 ubiquitin-protein ligase CBL) destabilizes PDGFRB by polyubiquitination.
  Evidence (PMID 10514377; Homo sapiens): Ubiquitination of the PDGF β-receptor (Rβ) by the c-Cbl RING in an SH2-dependent manner.
  Evidence (PMID 10347229; Mus musculus, NIH-3T3 cell): Overexpression of wild type Cbl in NIH3T3 cells led to an enhancement of the ligand-dependent ubiquitination and subsequent degradation of the PDGFRbeta, as observed with PDGFRalpha.

PDGFRB (Platelet-derived growth factor receptor beta) acts, with unknown effect, on PDGFRB by phosphorylation at Tyr857 (DIMRDSNyISKGSTF), Tyr751 (SKDESVDyVPMLDMK).
  Evidence (PMID 2550144; Homo sapiens): We have identified two platelet-derived growth factor (pdgf)-dependent autophosphorylation sites in the beta subunit of the human pdgf receptor (pdgf-r). The major site of phosphorylation (tyr-857) corresponds to the major autophosphorylation site in many other tyrosine kinases. Tyr-751, which lies within the kinase insert region, is a second in vivo site and the major in vitro site.